Organism: Drosophila melanogaster

Ligands in cell-cell communication lists:
1. spz5 (Protein spaetzle 5): listed by FlyPhoneDB, FlyPhoneDB2; other; high rank; annotation

Receptor: kek5